Pathway figure: Recent progress in the development of nanomaterials targeting multiple cancer metabolic pathways: a review of mechanistic approaches for cancer treatment
Paper: Recent progress in the development of nanomaterials targeting multiple cancer metabolic pathways: a review of mechanistic approaches for cancer treatment. Ling Zhang, et al. Drug Deliv. 2023;30(1):1-18. PMC9943254, F8
Automatic matches of the figure's words to Homo sapiens gene names (unchecked): SMO, SHH, SUFU, GLI1, PTCH1
Automatic matches of the figure's words to Mus musculus gene names (unchecked): Smo, Shh, Sufu, Gli1, Ptch1

Caption: The model demonstrates how PSMA aptamer coupled PBM-NPs can suppress prostate cancer carcinogenesis by targeting the Hh pathway. Regulating the transcription of the ABC transporter gene, the Hh pathway produces chemoresistance. In addition, the Hh pathway involves the activation of SHH, which binds to the receptor PTCH1, followed by inhibition of SMO and, finally, stimulation of GLI-dependent transcription. The suppressor of fused (SUFU) is a transcription factor that binds to the GLIs (GLI-1, -2, and -3) and regulates the expression of their downstream proteins. Modeling the binding of thymoquinone encapsulated A10 aptamer-conjugated PBM-NPs to the PSMA receptor, expressed on the cell surface, revealed the method by which it may be achieved. The aptamer-conjugated nanoparticles blocked the ABC drug efflux protein after being taken up by the cell via endocytosis and transported inside (MDR1). PBM-NPs inhibit cell growth and modify other features of PCa cells by binding to the SHH protein (Singh et al., ).
